Glycine biosynthesis in Roseiflexus castenholzii (strain DSM 13941 / HLO8)

Class: Amino-acid biosynthesis

Sub-pathway: glycine from L-serine
Step 1 of 1: Serine hydroxymethyltransferase, gene glyA (Rcas_1155), UniProt A7NIF2, EC 2.1.2.1
  (6R)-5,10-methylene-5,6,7,8-tetrahydrofolate + glycine + H2O = (6S)-5,6,7,8-tetrahydrofolate + L-serine [RHEA:15481]
  Cofactors: pyridoxal 5'-phosphate
  Location: Cytoplasm
  Evidence for the pathway: by sequence model
